cyanidin dimalonylglucoside biosynthesis

2 reactions in ModelSEED biochemistry, ordered through shared intermediates.

1. malonyl-CoA:anthocyanidin-3-O-beta-D-glucoside 6''-O-malonyltransferase (rxn04632): Malonyl-CoA + Cyanidin 3-O-glucoside <=> CoA + Cyanidin-3-(6'-malonylglucoside). EC 2.3.1.171; dG'0 0.4 +/- 0.6 kcal/mol (eQuilibrator)
2. cyanidin 3-O-glucoside-3",6"-O-dimalomyltransferase (rxn40797): Malonyl-CoA + Cyanidin-3-(6'-malonylglucoside) <=> CoA + cyanidin 3-O-(3'',6''-O-dimalonyl-beta-glucopyranoside). dG'0 1.4 +/- 0.6 kcal/mol (eQuilibrator)

Classes: Anthocyanin Biosynthesis; Flavonoid Biosynthesis; Phenylpropanoid Derivative Biosynthesis; Secondary Metabolite Biosynthesis